Reaction: linamarin (MNXM1103402) + beta-D-glucose (MNXM1364060) = Linustatin (MNXM60199) + H2O (WATER)
Mass and charge balanced.
Compounds:
- linamarin (MNXM1103402; chebi:16441), C10H17NO6, charge 0, SMILES CC(C)(C#N)O[C@@H]1O[C@H](CO)[C@@H](O)[C@H](O)[C@H]1O
- beta-D-glucose (MNXM1364060; chebi:15903), C6H12O6, charge 0, SMILES OC[C@H]1O[C@@H](O)[C@H](O)[C@@H](O)[C@@H]1O
- Linustatin (MNXM60199; chebi:6483), C16H27NO11, charge 0, SMILES CC(C)(C#N)O[C@@H]1O[C@H](CO[C@@H]2O[C@H](CO)[C@@H](O)[C@H](O)[C@H]2O)[C@@H](O)[C@H](O)[C@H]1O
- H2O (WATER; mnx:WATER), H2O, charge 0, SMILES [H]O[H]

The same reaction in each source database:
- ModelSEED: H2O + Linustatin = beta-D-Glucose + Linamarin

Names: linustatin beta-diglucosidase; RXN-13602.r; RXN-13602.c; beta-glucosidase
EC numbers: 3.2.1.21 (beta-glucosidase)
Source identifiers: ModelSEED rxn37736, ModelSEED rxn39035
MetaNetX MNXR182450
